2-deoxy-D-ribose 1-phosphate degradation in Salmonella paratyphi C (strain RKS4594)

Class: Carbohydrate degradation

Sub-pathway: D-glyceraldehyde 3-phosphate and acetaldehyde from 2-deoxy-alpha-D-ribose 1-phosphate
Step 1 of 2: Phosphopentomutase, gene deoB (SPC_4705), UniProt C0Q7M5, EC 5.4.2.7
  2-deoxy-alpha-D-ribose 1-phosphate = 2-deoxy-D-ribose 5-phosphate [RHEA:27658]
  alpha-D-ribose 1-phosphate = D-ribose 5-phosphate [RHEA:18793]
  Cofactors: Mn(2+)
  Location: Cytoplasm
  Function: Isomerase that catalyzes the conversion of deoxy-ribose 1-phosphate (dRib-1-P) and ribose 1-phosphate (Rib-1-P) to deoxy-ribose 5-phosphate (dRib-5-P) and ribose 5-phosphate (Rib-5-P), respectively.
  Evidence for the pathway: by sequence model
